Reaction: H+ + NADPH + O2 + 1-Nitronaphthalene <-> H2O + NADP+ + 1-Nitronaphthalene-5,6-oxide (SABIO-RK)